Desflurane
Canis lupus familiaris, Comparative Toxicogenomics Database, MeSH D000077335

Effects on cell and tissue processes:
- Desflurane results in decreased regulation of blood pressure, in Cardiovascular System (PMID 8694356)
- Desflurane results in increased regulation of heart rate, in Cardiovascular System (PMID 8694356)
- Desflurane results in increased vasoconstriction, in Lung, Blood Vessels (PMID 9579512)
- Desflurane inhibits the reaction [Cromakalim results in increased vasodilation], in Lung, Blood Vessels (PMID 9579512)
- Prazosin inhibits the reaction [Desflurane inhibits the reaction [Cromakalim results in increased vasodilation]], in Lung, Blood Vessels (PMID 9579512)
